Compound: N-Methyl-2-oxoglutaramate
KEGG compound C03623
Also called: N-Methyl-2-oxoglutaramic acid

## Properties
* Formula: C6H9NO4
* Exact mass: 159.0532
* Mol weight: 159.14

## Reactions
* N-Methyl-2-oxoglutaramate + H2O <=> Methylamine + 2-Oxoglutarate (R01587, EC 3.5.1.36)

## Classification
* Lipids > FA  Fatty acyls > FA08 Fatty amides > FA0802 N-acyl amines

## Cross-references
* PubChem: 6407
* ChEBI: 37041
* LIPIDMAPS: LMFA08020196
* 3DMET: B00611
* NIKKAJI: J2.743.703F
